A lipid-related gene of Macaca mulatta (LIPID MAPS Proteome Database).

GO function: metal ion binding (IEA)
GO process: transport (IEA)
GO component: intracellular (IEA)
Domains: DDHD; HAD-like domain; LNS2, Lipin/Ned1/Smp2; Phosphatidylinositol transfer protein; START-like domain

The entry described above is PITPNM2, phosphatidylinositol transfer protein, membrane-associated 2 (Macaca mulatta).